notch1b (ZFIN:ZDB-GENE-990415-183)
Organism: Danio rerio
Type: Gene Ontology causal activity model

Annotated activities:
- notch1b acts causally upstream of or within artery development [mutant phenotype: PMID 24598161]
- notch1b acts causally upstream of or within neuronal stem cell population maintenance [mutant phenotype: PMID 23863484]
- notch1b acts causally upstream of or within rhombomere boundary formation [genetic interaction: PMID 19705151]
- notch1b acts causally upstream of or within fin regeneration [mutant phenotype: PMID 23344707]
- notch1b acts causally upstream of or within ventral spinal cord interneuron differentiation [genetic interaction: PMID 24768892]
- notch1b acts causally upstream of or within blood vessel development [mutant phenotype: PMID 17251261]
- notch1b acts causally upstream of or within dorsal aorta development [genetic interaction: PMID 25230933]
- notch1b acts causally upstream of or within peripheral nervous system neuron axonogenesis [genetic interaction: PMID 19084503]
- notch1b acts causally upstream of or within hematopoietic progenitor cell differentiation [genetic interaction: PMID 25230933]
- notch1b acts causally upstream of or within lymphangiogenesis [mutant phenotype: PMID 20466977]